Hmgn3 (MGI:MGI:2138069)
GO-CAM causal activity model. Organism: Mus musculus.

Annotated activities:
- Hmgn3 has chromatin binding [direct assay: PMID 11356838]
- Hmgn3 has chromatin binding; input Slc6a9 [direct assay: PMID 15082770]
- Hmgn3 has chromatin binding; input Slc2a2 [direct assay: PMID 19651901]
- Hmgn3 acts causally upstream of or within obsolete positive regulation of DNA-binding transcription factor activity (input Hnf4a) [direct assay: PMID 19651901]
- Hmgn3 acts causally upstream of or within positive regulation of transcription by RNA polymerase II (input Slc6a9) [direct assay: PMID 15082770]
- Hmgn3 acts causally upstream of or within positive regulation of transcription by RNA polymerase II (input Slc2a2) [mutant phenotype: PMID 19651901]
- Hmgn3 acts causally upstream of or within obsolete positive regulation of DNA-binding transcription factor activity (input Pdx1) [direct assay: PMID 19651901]
- Hmgn3 acts causally upstream of or within obsolete positive regulation of DNA-binding transcription factor activity (input Foxa2) [direct assay: PMID 19651901]
- Hmgn3 acts causally upstream of or within regulation of transcription by RNA polymerase II [mutant phenotype: PMID 21278158]
- Hmgn3 acts causally upstream of or within obsolete positive regulation of DNA-binding transcription factor activity (input Hnf1a) [direct assay: PMID 19651901]
- Hmgn3 acts causally upstream of or within regulation of insulin secretion involved in cellular response to glucose stimulus [mutant phenotype: PMID 19651901]
Other statements:
- Hmgn3 (located in nucleus (part of pancreatic A cell; part of islets of Langerhans)) [direct assay: PMID 19885867]
- Hmgn3 (located in nucleus (part of retina ganglion cell layer; part of neuron)) [direct assay: PMID 15082770]
- Hmgn3 (located in nucleus (part of retina inner nuclear layer; part of neuron)) [direct assay: PMID 15082770]
- Hmgn3 (located in nucleus (part of type B pancreatic cell; part of islets of Langerhans)) [direct assay: PMID 19651901]
- Hmgn3 (located in nucleus) [sequence similarity: PMID 11356838]